FSHR (follicle stimulating hormone receptor)
Signalling relations curated in SPIKE. Organism: Homo sapiens.

Member of: Rhodopsin-delta (family)
Upstream: E2F5 activates (+) FSHR by transcription regulation. Generated from Curie catalysis cre992 and reaction () [Calzone 2008, PMID 18319725]
Upstream: E2F1 inhibits (-) FSHR by transcription regulation. Generated from Curie catalysis cre949 and reaction (re949) [Calzone 2008, PMID 18319725]
Interacts with: FSHB (Y2H) [PMID 17145710]; YWHAQ (IP) [PMID 16713569]